MNXR187405: reaction in the MetaNetX namespace

Reaction: (-)-deoxypodophyllotoxin + 2 Reduced flavin + O2 = (-)-4'-desmethyl-deoxypodophyllotoxin + 2 Flavin + methanol + H2O
Not balanced or not checked.
EC numbers: 1.14.13.M16

The same reaction in each source database:
- ModelSEED rxn47365: O2 + Deoxypodophyllotoxin + 2 Reduced flavin = H2O + 2 H+ + Methanol + 4'-Demethyldeoxypodophyllotoxin + 2 Flavin
